Organism: Mycobacterium bovis (strain BCG / Pasteur 1173P2)

Member: Mycobacterial beta-ketoacyl-[acyl-carrier-protein] synthase III, gene fabH (BCG_0577c), UniProt A1KG10, EC 2.3.1.301
  dodecanoyl-CoA + malonyl-[ACP] + H(+) => 3-oxotetradecanoyl-[ACP] + CO2 + CoA [RHEA:43640]
  Location: Cytoplasm
  Function: Catalyzes the condensation reaction of fatty acid synthesis by the addition to an acyl acceptor of two carbons from malonyl-ACP. Catalyzes the first condensation reaction which initiates fatty acid synthesis and may therefore play a role in governing the total rate of fatty acid production. Possesses both acetoacetyl-ACP synthase and acetyl transacylase activities. Its substrate specificity determines the biosynthesis of branched-chain and/or straight-chain of fatty acids.
  Evidence for the pathway: by sequence model

Pathway: mycolic acid biosynthesis (lipid metabolism) in Mycobacterium bovis (strain BCG / Pasteur 1173P2).
